Reaction: hydrogencarbonate (MNXM1094693) + ATP (MNXM3) + a [biotin carboxyl-carrier-protein dimer]-N6-biotinyl-L-lysine (MNXM744101) = ADP (MNXM40333) + phosphate (MNXM9)
Not balanced or not checked.
Compounds:
- hydrogencarbonate (MNXM1094693; chebi:17544), CHO3, charge -1, SMILES [H]OC(=O)[O-]
- ATP (MNXM3; chebi:30616), C10H12N5O13P3, charge -4, SMILES NC1=NC=NC2=C1N=CN2[C@@H]1O[C@H](COP(=O)([O-])OP(=O)([O-])OP(=O)([O-])[O-])[C@@H](O)[C@H]1O
- a [biotin carboxyl-carrier-protein dimer]-N6-biotinyl-L-lysine (MNXM744101; metacycM:biotin-L-lysine-in-BCCP-dimers), C32H52N8O6S2*4, charge 0, SMILES [*]N[C@@H](CCCCNC(=O)CCCC[C@@H]1SC[C@@H]2NC(=O)N[C@@H]21)C([*])=O.[*]N[C@@H](CCCCNC(=O)CCCC[C@@H]1SC[C@@H]2NC(=O)N[C@@H]21)C([*])=O
- ADP (MNXM40333; chebi:456216), C10H12N5O10P2, charge -3, SMILES NC1=NC=NC2=C1N=CN2[C@@H]1O[C@H](COP(=O)([O-])OP(=O)([O-])[O-])[C@@H](O)[C@H]1O
- phosphate (MNXM9; chebi:43474), HO4P, charge -2, SMILES [H]OP(=O)([O-])[O-]

The same reaction in each source database:
- ModelSEED: ATP + H2CO3 + biotin-L-lysine-in-BCCP-dimers = ADP + Phosphate + H+

Names: biotin carboxylase
EC numbers: 6.3.4.14 (biotin carboxylase)
Source identifiers: ModelSEED rxn46233
MetaNetX MNXR186756
